Fidaxomicin
Homo sapiens, Comparative Toxicogenomics Database, MeSH D000077732

Interactions in context:
- Fidaxomicin inhibits the reaction [[SLC51A protein binds to SLC51B protein] which results in increased uptake of Glycochenodeoxycholic Acid] (PMID 32294204)
- Fidaxomicin inhibits the reaction [[SLC51A protein binds to SLC51B protein] which results in increased uptake of Glycocholic Acid] (PMID 32294204)
- Fidaxomicin inhibits the reaction [[SLC51A protein binds to SLC51B protein] which results in increased uptake of Taurochenodeoxycholic Acid] (PMID 32294204)
- Fidaxomicin inhibits the reaction [[SLC51A protein binds to SLC51B protein] which results in increased uptake of Taurocholic Acid] (PMID 32294204)
